Reaction: alpha-D-Galactose <-> beta-D-Galactose (SABIO-RK)
MetaNetX Reaction: MNXR153745
Rhea Reaction: 28678
MetaCyc Reaction: ALDOSE1EPIM-RXN

Escherichia coli: aldose 1-epimerase (EC 5.1.3.3), galM (P0A9C3). Source: Galactose mutarotase: pH dependence of enzymatic mutarotation (PMID 12693937).
  - alpha-D-Galactose => beta-D-Galactose; rate law Michaelis-Menten; pH 7, 27 °C; kcat 1.84e+04 ± 600 s^-1, kcat/Km(alpha-D-Galactose) 4.6e+06 ± 4e+05 M^-1 s^-1, Km(alpha-D-Galactose) 0.004 ± 0.0005 M
Homo sapiens: aldose 1-epimerase (EC 5.1.3.3), GALM (Q96C23). Source: Identification and characterisation of human aldose 1-epimerase (PMID 12753898).
  - alpha-D-Galactose => beta-D-Galactose; rate law Michaelis-Menten; recombinant; pH 8, 20 °C; kcat/Km(alpha-D-Galactose) 3.4e+05 ± 5.6e+04 M^-1 s^-1, Km(alpha-D-Galactose) 0.037 ± 0.01 M, kcat 1.2e+04 ± 1400 s^-1, concentration(alpha-D-Galactose) 0 to 0.13 M
  - alpha-D-Galactose => beta-D-Galactose
Lactococcus lactis subsp. lactis: aldose 1-epimerase (EC 5.1.3.3). Source: Structural and kinetic studies of sugar binding to galactose mutarotase from Lactococcus lactis (PMID 12218067).
  - alpha-D-Galactose => beta-D-Galactose; rate law Michaelis-Menten; recombinant; pH 7.6, 25 °C; Km(alpha-D-Galactose) 0.02 ± 0.003 M, kcat 3700 ± 240 s^-1, kcat/Km(alpha-D-Galactose) 1.85e+05 M^-1 s^-1